Ortholog: 60S ribosomal subunit assembly/export protein LOC1
KEGG ortholog K14817
Symbol: LOC1

[Genes in model organisms]
  Saccharomyces cerevisiae (budding yeast): LOC1
